LRR FLII-interacting protein 1 (LRRFIP1) activates type I IFN production

Organism: Homo sapiens
Source: Reactome R-HSA-3134973

Leucine-rich repeat flightless-interacting protein 1 (LRRFIP1) can bind exogenous double-stranded RNA and double-stranded DNA (Wilson SA et al. 1998; Yang P et al. 2010). LRRFIP1 was shown to mediate Listeria monocytogenes- and vesicular stomatitis virus (VSV)-induced IFN-beta production in mouse primary macrophages by regulating beta-catenin activity. Beta-catenin possibly functions as a transcriptional cofactor of IRF3 to initiate Ifnb1 transcription (Yang P et al. 2010).
References, PMID: 20453844, 9671805

Parent pathway: Cytosolic sensors of pathogen-associated DNA

Steps in order:

1. LRR FLII-interacting protein 1 binds dsDNA
Equation: HCV dsDNA + LRR FLII-interacting protein 1 dimer => dsDNA:LRR FLII-interacting protein 1dimer
Takes place in: cytosol
LRRFIP1 can recognize both AT-rich B-form dsDNA and GC-rich Z-form dsDNA (Yang P et al. 2010). Induction of IFN-beta by LRRFIP1 was enhanced with the presence of hepatitis C virus (Liu Y et al. 2015). Overexpression of LRRFIP1 in hepatocyte derived cellular carcinoma cell lines (Huh7 and Huh7.5.1) inhibited HCV replication. However, HCV infection did not regulate intracellular expression of LRRFIP1 (Liu Y et al. 2015). In addition, the C-terminus of LRRFIP1 has been described as having nucleic acid-binding activity, including the transactivating response region (TAR) hairpin of HIV (Liu YT & Yin HL 1998; Choe N et al. 2013). Moreover, LRRFIP1 induced type I IFNs in 3T3 cells in the presence of influenza virus and contributed to the production of IFN-beta in mouse macrophages induced by VSV (vesicular stomatitis virus) and Listeria monocytogenes (Bagashev A et al. 2010; Yang P et al. 2010).
LRRFIP1 contains three domains, an N-terminal helical region of unknown function, a central coiled coil (CC) domain that interacts with protein flightless I homolog (FLII), and a C-terminal DNA binding or nucleic acid recognition domain (DBD). The structural and biophysical studies revealed that the CC-domain of LRRFIP1 forms stable homodimer in solution while the CC-DBD construct was found to be an oligomer suggesting that the full length LRRFIP1 may also form dimers or larger oligomers upon DNA binding (Nguyen JB and Modis Y 2012).
Where:
  LRR FLII-interacting protein 1 dimer = complex of 2 LRRFIP1
  dsDNA:LRR FLII-interacting protein 1dimer = complex of HCV dsDNA, LRR FLII-interacting protein 1 dimer
References, PMID: 9525888, 20453844, 26045710, 20586614, 23880186, 23099021
Next: step 2

2. LRR FLII-interacting protein 1 associates with beta-catenin
Equation: CTNNB1 + dsDNA:LRR FLII-interacting protein 1dimer => dsDNA:LRRFIP1:beta-catenin
Takes place in: cytosol
The cytosolic protein beta-catenin is known as a transcriptional cofactor in Wnt signaling pathway. Beta-catenin has been also implicated in LRRFIP1-mediated induction of type I IFN. Beta-catenin was shown to bind Lrrfip1 in L. monocytogenes-infected mouse macrophages but not in resting macrophages (Yang P et al 2010). The interaction of beta-catenin and LRRFIP1 was also reported for human proteins when they were co-expressed in human embryonic kidney 293T (HEK293T) cells followed by co-immunoprecipitation assay. The co-immunoprecipitation results were consistent with the GST-pulldown data (Lee YH and Stallcup MR 2006).
Where:
  dsDNA:LRRFIP1:beta-catenin = complex of CTNNB1, dsDNA:LRR FLII-interacting protein 1dimer
References, PMID: 16990252, 20453844
Next: step 3

3. Phosphorylation of beta-catenin at Ser552
Equation: dsDNA:LRRFIP1:beta-catenin + ATP => p-S552-CTNNB1 + ADP + dsDNA:LRR FLII-interacting protein 1dimer
Takes place in: cytosol
Beta-catenin undergoes phosphorylation at Ser552 in a Lrrfip1-dependent manner in pathogen-infected mouse macrophages (Yang P et al. 2010). Studies on human cells showed that the protein kinase Akt can phosphorylate beta-catenin at Ser552 upon treatment with various stimuli such as epidermal growth factor (EGF) or hepatitis C virus (HCV). However, it remains to be determined which kinase is involved in up-regulation of beta-catenin downstream of LRRFIP1 (Fang D et al. 2007; Bose SK et al. 2012). Phosphorylated beta-catenin translocates to the nucleus.
Where:
  p-S552-CTNNB1: with O-phospho-L-serine at 552
References, PMID: 23035229, 20453844
Next: step 4

4. Beta-catenin migrates to the nucleus
Equation: p-S552-CTNNB1 [cytosol] => p-S552-CTNNB1 [nucleoplasm]
Phosphorylated β-catenin migrates to the nucleus where it functions as a coactivator of IRF3-dependent transcription (Yang P et al. 2010). Besides phosphorylation, other post-translational modifications of β-catenin including O-GlcNAc-glycosylation (Ha JR et al., 2014) or acetylation (reviewed by You H et al., 2022) may regulate stability, subcellular localization and function of β-catenin.
The mechanisms that control β-catenin localization are not fully elucidated. β-catenin transport to the nucleus is thought to occur in a NLS (nuclear localization signal)- and importin-independent manner through direct interaction with the nuclear pore complex (NPC) components. This has been shown to be the case for Wnt-signaling in mammalian cells (Yokoya F et al. 1999; Koike M et al. 2004). β-catenin may also 'piggy-back' into the nucleus in complex with other proteins such as FOXM1 (Zhang N et al., 2011 ) or BCL9 (Townsley FM et al., 2004).
References, PMID: 15173161, 35033019, 24342833, 10198061, 20453844, 15208637, 22014570
Next: step 5

5. Beta-catenin enhances association of IRF3 with CBP/p300
Equation: p-S552-CTNNB1 + p-T,4S-IRF3:p-T,4S-IRF3 + Promotor region of interferon beta + CBP/p300 => beta-catenin:IRF3:p300
Takes place in: nucleoplasm
Beta-catenin increases IFN-beta expression by binding to the C-terminal domain of the transcription factor IRF3 and recruiting the acetyltransferase p300 to the IFN-beta enhanceosome via IRF3.
Where:
  p-T,4S-IRF3:p-T,4S-IRF3 = complex of 2 p-5S-IRF3
  p-5S-IRF3: with O-phospho-L-serine at 396, O-phospho-L-serine at 398, O-phospho-L-serine at 402, O-phospho-L-serine at 405, O-phospho-L-threonine at 404
  CBP/p300 = any of CREBBP, EP300
  beta-catenin:IRF3:p300 = complex of p-S552-CTNNB1, p-T,4S-IRF3:p-T,4S-IRF3, Promotor region of interferon beta, CBP/p300
References, PMID: 9541017, 20453844
Follows, from another pathway: Dimerized phospho-IRF3 migrates to the nucleus (in IRF3 mediated activation of type 1 IFN)

Participating genes (5): CREBBP, CTNNB1, EP300, IRF3, LRRFIP1